Organism: Chlamydia trachomatis serovar L2 (strain ATCC VR-902B / DSM 19102 / 434/Bu)

Sub-pathway: lipid IV(A) from (3R)-3-hydroxytetradecanoyl-[acyl-carrier-protein] and UDP-N-acetyl-alpha-D-glucosamine
Step 1 of 6: Acyl-[acyl-carrier-protein]--UDP-N-acetylglucosamine O-acyltransferase, gene lpxA (CTL0793), UniProt B0B8A5, EC 2.3.1.129
  a (3R)-hydroxyacyl-[ACP] + UDP-N-acetyl-alpha-D-glucosamine = a UDP-3-O-[(3R)-3-hydroxyacyl]-N-acetyl-alpha-D-glucosamine + holo-[ACP] [RHEA:67812]
  Location: Cytoplasm
  Evidence for the pathway: by sequence model
Step 2 of 6: UDP-3-O-acyl-N-acetylglucosamine deacetylase, gene lpxC (CTL0795), UniProt B0B8A7, EC 3.5.1.108
  a UDP-3-O-[(3R)-3-hydroxyacyl]-N-acetyl-alpha-D-glucosamine + H2O = a UDP-3-O-[(3R)-3-hydroxyacyl]-alpha-D-glucosamine + acetate [RHEA:67816]
  Cofactors: Zn(2+)
  Evidence for the pathway: by sequence model

Pathway: lipid IV(A) biosynthesis (glycolipid biosynthesis) in Chlamydia trachomatis serovar L2 (strain ATCC VR-902B / DSM 19102 / 434/Bu).
